Relations of Homo sapiens RPS28 in Comparative Toxicogenomics Database, through Pathway Commons
This database curates links between chemicals and genes. Its gene-to-gene pairs are inferred by rule, often only because both genes are linked to the same chemical, so the cited papers may not show a direct effect.

RPS28 has its expression controlled by FGF2 [PMID 37664457]; NAT10 [PMID 35877022].
RPS28 has its state changed by AQP7 [PMID 11972053, 32406909]; AQP9 [PMID 11972053, 19341753, 32406909]; AS3MT [PMID 28537708, 32406909]; CTSL [PMID 23968587, 32406909]; GSTO1 [PMID 16930657, 32406909]; PNP [PMID 12928150, 19248796, 32406909]; SLCO1B1 [PMID 16479312, 32406909].
RPS28 is affected by (-)-epigallocatechin 3-gallate [PMID 31195006]; 4,4'-sulfonyldiphenol [PMID 34186270]; 5-fluorouracil [PMID 15152939]; FR900359 [PMID 37730182]; Lactic Acid [PMID 30851411]; arsenite(3-) [PMID 32406909]; artenimol; benzo[a]pyrene [PMID 33278487]; bis(2-ethylhexyl) phthalate [PMID 19850644, 28412506]; bisphenol A [PMID 25047013, 32145629, 33221593, 33670352, 34186270, 35598803 and 2 more]; caffeine [PMID 31195006]; chloropicrin [PMID 26352163]; doxorubicin [PMID 29385562]; hydrogen peroxide [PMID 21179406]; ivermectin [PMID 32959892]; perfluorooctanoic acid [PMID 26879310]; ribonucleotide; sodium arsenite [PMID 29319823, 30528433]; tetrahydropalmatine [PMID 20109541]; ursodeoxycholic acid [PMID 18422935]; vorinostat [PMID 27188386].
RPS28 is in a complex with G3BP1.